Organisms with evidence: Photobacterium profundum SS9, Shewanella pneumatophori
Source: MetaCyc

Steps:
1. acetyl-CoA + 9 malonyl-CoA + 13 NADPH + 21 H+ => (5Z,8Z,11Z,14Z,17Z)-icosapentaenoate + 9 CO2 + 10 coenzyme A + 8 H2O + 13 NADP+ (EC 2.3.1.-)
   enzyme: icosapentaenoate synthase [Photobacterium profundum], encoded by pfaE (Q6LG95) + pfaD (Q93CG5) + pfaC (Q6LS57) + pfaB (Q6LS56) + pfaA (Q6LS55)
   enzyme: icosapentaenoate synthase [Shewanella pneumatophori], encoded by pfaE (O33901) + pfaD (O33907) + pfaC (O33906) + pfaB (O33905) + pfaA (O33904)

Genes (5): pfaE, pfaD, pfaC, pfaB, pfaA

This is the pathway icosapentaenoate biosynthesis IV (bacteria)

Identifier: PWY-7050
Synonyms: eicosapentaenoate biosynthesis IV (bacteria)
Pathway class: Icosapentaenoate Biosynthesis
Expected taxonomic range: stramenopiles; Bacteria
